EC 1.8.7.1: assimilatory sulfite reductase (ferredoxin) (BRENDA) (part 1 of 2)
Reaction: hydrogen sulfide + 3 oxidized ferredoxin + 3 H2O = sulfite + 3 reduced ferredoxin + 6 H+
Class: Oxidoreductases > Acting on a sulfur group of donors > With an iron-sulfur protein as acceptor
Synonyms: CMG021C, CmSiRB, coenzyme F420-dependent sulfite reductase, CYME_CMG021C, CYME_CMJ117C, DCP68, desulphoviridin, dissimilatory sulfite reductase, dSiR, EC 1.8.99.1, Fd-SiR, FdSiR, ferredoxin and sulfite reductase, ferredoxin sulfite reductase, ferredoxin-dependent sulfite reductase, ferredoxin-sulfite reductase, ferredoxin:sulfite oxidoreductase, ferredoxin:sulfite reductase, Fsr, NirA, PsSiR, SIR, SiRA, SirB, siroheme- and [Fe4-S4]-dependent NirA, sulfite reductase, sulfite reductase B, ZmSiR
BRENDA pathways: nitrate assimilation; sulfate reduction
KEGG pathways: Microbial metabolism in diverse environments; Nitrogen metabolism; Sulfur metabolism
MetaCyc pathways: assimilatory sulfate reduction II; assimilatory sulfate reduction IV; nitrate reduction II (assimilatory); nitrate reduction VI (assimilatory)

Protein in Zea mays: studied in [Akashi 1999, Saitoh 2006, Hirasawa 2005, Sekine 2007]; cv. Golden Cross Bantam T51 [Yonekura-Sakakibara 2000]; SIR (O23813) [Kim 2016a, Kim 2016b]
Natural substrates and products in Zea mays: sulfite + reduced ferredoxin -> hydrogen sulfide + oxidized ferredoxin + H2O [Akashi 1999]
Substrates and products in Zea mays: sulfite + reduced ferredoxin + H+ <=> hydrogen sulfide + oxidized ferredoxin + H2O [Akashi 1999]; sulfite + reduced ferredoxin -> hydrogen sulfide + oxidized ferredoxin + H2O (three isoforms of ferredoxin: ferredoxin I, II and III, ferredoxin I and II in leaves, ferredoxin III in roots, ferredoxin I and III shows a comparable ability to donate electrons to enzyme) [Yonekura-Sakakibara 2000]; sulfite + reduced ferredoxin -> hydrogen sulfide + oxidized ferredoxin + H2O [Saitoh 2006]; sulfite + reduced ferredoxin -> hydrogen sulfide + oxidized ferredoxin + H2O (PsSiR binds to both double-stranded and single-stranded DNA without significant sequence specificity. DNA binding does not affect the enzymatic activity of PsSiR, suggesting that ferredoxin and sulfite are accessible to SiR molecules within the nucleoids) [Sekine 2007]; ferredoxin:SiR complex formation and interprotein affinity are thermodynamically adjusted by both enthalpy and entropy through electrostatic and non-electrostatic interactions. A combination of electrostatic and non-electrostatic forces stabilizes the complex with similar interfaces and modulates the binding affinity and mode [Kim 2016a]; hydrogen sulfide + oxidized ferredoxin + H2O -> sulfite + reduced ferredoxin + H+ [Kim 2016b]; hydrogen sulfide + oxidized methyl viologen + H2O -> sulfite + reduced methyl viologen + H+ [Kim 2016b]
Cofactors in Zea mays: siroheme [Saitoh 2006]; [4Fe-4S]-center (in cocrystals, the [2Fe-2S] cluster of ferredoxin and the [4Fe-4S] cluster of SiR are in a close proximity) [Kim 2016b]
Metals and ions in Zea mays: 4Fe-4S [Saitoh 2006]; NaCl (at 40-70 mM NaCl in 50 mM Tris/HCl buffer, close to the physiological conditions in plant chloroplasts, delicate interprotein regulation optimizes SiR activity. At NaCl concentrations above several hundred millimolar, collision and diffusion may limit the formation of the stable electron-transfer competent complex) [Kim 2016a]
Inhibitors (-) in Zea mays: N-acetylsuccinimide (inhibition of the ferredoxin-linked activity without inhibiting the methyl viologen-linked activity) [Hirasawa 2005]; N-bromosuccinimide (treatment leads to a loss of enzymatic activity with reduced ferredoxin and reduced methyl viologen) [Hirasawa 2005]; Phenylglyoxal (inhibition of the ferredoxin-linked activity and the methyl viologen-linked activity) [Hirasawa 2005]
KM in Zea mays: 0.0017 mM for reduced ferredoxin (wild type ferredoxin) [Akashi 1999]; 0.002 mM for reduced ferredoxin (D66N-D67N ferredoxin) [Akashi 1999]; 0.0042 mM for reduced ferredoxin (E93Q ferredoxin) [Akashi 1999]; 0.004 mM for reduced ferredoxin (using wild type ferredoxin, the reaction mixture contains ferredoxin-NADP+ reductase (100 nM), sulfite reductase (ferredoxin) (800 nM), and sulfite (0.5 mM) in 30 mM potassium phosphate buffer, pH 7.0 and 25 mM NaCl) [Saitoh 2006]; 0.0062 mM for reduced ferredoxin (using E92Q/E93Q mutant ferredoxin, the reaction mixture contains ferredoxin-NADP+ reductase (100 nM), sulfite reductase (ferredoxin) (800 nM), and sulfite (0.5 mM) in 30 mM potassium phosphate buffer, pH 7.0 and 25 mM NaCl) [Saitoh 2006]; 0.0095 mM for reduced ferredoxin (using E92Q/E30Q/D34N mutant ferredoxin, the reaction mixture contains ferredoxin-NADP+ reductase (100 nM), sulfite reductase (ferredoxin) (800 nM), and sulfite (0.5 mM) in 30 mM potassium phosphate buffer, pH 7.0 and 25 mM NaCl) [Saitoh 2006]; 0.0147 mM for reduced ferredoxin (using E92Q/E93Q/E29Q/D34N mutant ferredoxin, the reaction mixture contains ferredoxin-NADP+ reductase (100 nM), sulfite reductase (ferredoxin) (800 nM), and sulfite (0.5 mM) in 30 mM potassium phosphate buffer, pH 7.0 and 25 mM NaCl) [Saitoh 2006]
kcat in Zea mays: 2.1 s-1 for reduced ferredoxin (using E92Q/E93Q/E29Q/D34N mutant ferredoxin, the reaction mixture contains regulator of fumarate and nitrate reduction (100 nM), sulfite reductase (ferredoxin) (800 nM), and sulfite (0.5 mM) in 30 mM potassium phosphate buffer, pH 7.0 and 25 mM NaCl) [Saitoh 2006]; 2.66 s-1 for reduced ferredoxin (using E92Q/E30Q/D34N mutant ferredoxin, the reaction mixture contains regulator of fumarate and nitrate reduction (100 nM), sulfite reductase (ferredoxin) (800 nM), and sulfite (0.5 mM) in 30 mM potassium phosphate buffer, pH 7.0 and 25 mM NaCl) [Saitoh 2006]; 2.7 s-1 for reduced ferredoxin (using E92Q/E93Q mutant ferredoxin, the reaction mixture contains regulator of fumarate and nitrate reduction (100 nM), sulfite reductase (ferredoxin) (800 nM), and sulfite (0.5 mM) in 30-mM potassium phosphate buffer, pH 7.0 and 25 mM NaCl) [Saitoh 2006]; 3.65 s-1 for reduced ferredoxin (using wild type ferredoxin, the reaction mixture contains ferredoxin-NADP+ reductase (100 nM), sulfite reductase (ferredoxin) (800 nM), and sulfite (0.5 mM) in 30 mM potassium phosphate buffer, pH 7.0 and 25 mM NaCl) [Saitoh 2006]
Localisation in Zea mays: chloroplast [Hirasawa 2005, Kim 2016a]; chloroplast (SiR plays an essential role in compacting nucleoids in plastids) [Sekine 2007]
Source tissue in Zea mays: leaf [Akashi 1999, Kim 2016a]; bundle sheath cell (ferredoxin I and ferredoxin II) [Yonekura-Sakakibara 2000]; mesophyll (ferredoxin I and ferredoxin II) [Yonekura-Sakakibara 2000]; seedling (primary leaves, third leaves, root) [Yonekura-Sakakibara 2000]
Variants in Zea mays: A493G (mutation has no significant effects on either ferredoxin-dependent or methyl viologen-dependent activity) [Kim 2016b]; A503G (mutation has no significant effects on either ferredoxin-dependent or methyl viologen-dependent activity) [Kim 2016b]; Arg111Q (remarkably lowered activity with ferredoxin as electron donor, no significant decrease with methyl viologen. Mutant absorption spectrum is comparable with wild-type enzyme) [Kim 2016b]; Arg114Q (remarkably lowered activity with ferredoxin as electron donor, no significant decrease with methyl viologen. Mutant absorption spectrum is comparable with wild-type enzyme) [Kim 2016b]; Arg324Q (remarkably lowered activity with ferredoxin as electron donor, no significant decrease with methyl viologen. Mutant absorption spectrum is comparable with wild-type enzyme) [Kim 2016b]; L499G (mutation has no significant effects on either ferredoxin-dependent or methyl viologen-dependent activity) [Kim 2016b]; L502A (mutation has no significant effects on either ferredoxin-dependent or methyl viologen-dependent activity) [Kim 2016b]; Lys117Q (remarkably lowered activity with ferredoxin as electron donor, no significant decrease with methyl viologen. Mutant absorption spectrum is comparable with wild-type enzyme) [Kim 2016b]; Lys582Q (remarkably lowered activity with ferredoxin as electron donor, no significant decrease with methyl viologen. Mutant absorption spectrum is comparable with wild-type enzyme) [Kim 2016b]; Lys584Q (remarkably lowered activity with ferredoxin as electron donor, no significant decrease with methyl viologen. Mutant absorption spectrum is comparable with wild-type enzyme) [Kim 2016b]; Lys66Q (remarkably lowered activity with ferredoxin as electron donor, no significant decrease with methyl viologen. Mutant absorption spectrum is comparable with wild-type enzyme) [Kim 2016b]; P501G (mutation has no significant effects on either ferredoxin-dependent or methyl viologen-dependent activity) [Kim 2016b]; P541G (mutation has no significant effects on either ferredoxin-dependent or methyl viologen-dependent activity) [Kim 2016b]; Q504G (mutation has no significant effects on either ferredoxin-dependent or methyl viologen-dependent activity) [Kim 2016b]
Subunits in Zea mays: monomer (1 * 65000) [Saitoh 2006]
Molecular weight in Zea mays: 65000 Da (1 * 65000) [Saitoh 2006]
Crystal structure in Zea mays: hanging drop vapour diffusion method [Saitoh 2006]; complex of maize sulfite reductase SiR and ferredoxin. A few negative residues of ferredoxin contact with a narrow area of SiR with positive electrostatic surface potential. The [2Fe-2S] cluster of ferredoxin and the [4Fe-4S] cluster of SiR are in a close proximity [Kim 2016b]
Cloning in Zea mays: expression in Escherichia coli [Kim 2016a, Kim 2016b]
Names used in Zea mays: ferredoxin and sulfite reductase [Saitoh 2006]; SIR [Saitoh 2006, Kim 2016a]; ferredoxin-dependent sulfite reductase [Hirasawa 2005]; ferredoxin:sulfite oxidoreductase [Hirasawa 2005]; ferredoxin:sulfite reductase [Sekine 2007]; ZmSiR [Sekine 2007]

Protein in Spinacia oleracea: cv. Michinoku No. 2 [Aketagawa 1980]; studied in [Hirasawa 1987, Krueger 1982a, Krueger 1982b, Tamura 1978, Asada 1971, Takahashi 1996c]
Natural substrates and products in Spinacia oleracea: sulfite + reduced ferredoxin -> hydrogen sulfide + oxidized ferredoxin + H2O [Aketagawa 1980, Krueger 1982b, Tamura 1978, Takahashi 1996c]
Substrates and products in Spinacia oleracea: sulfite + reduced ferredoxin -> hydrogen sulfide + oxidized ferredoxin + H2O [Hirasawa 1987]; sulfite + reduced methyl viologen + H+ <=> hydrogen sulfide + oxidized methyl viologen + H2O [Hirasawa 1987]; sulfite + reduced ferredoxin -> hydrogen sulfide + oxidized ferredoxin + H2O (reduced methyl viologen as electron donor also) [Krueger 1982b, Asada 1971]; sulfite + reduced ferredoxin + H+ <=> hydrogen sulfide + oxidized ferredoxin + H2O [Krueger 1982b]
Cofactors in Spinacia oleracea: siroheme [Aketagawa 1980, Takahashi 1996c]; siroheme (one per enzyme subunit, in the high-spin Fe3+ state in the reduced enzyme) [Krueger 1982a]; siroheme (1 mol per mol subunit, in the high-spin Fe3+ state in the reduced enzyme) [Krueger 1982b]
Metals and ions in Spinacia oleracea: 4Fe-4S (one per enzyme subunit) [Krueger 1982a]; 4Fe-4S (1 mol per mol subunit) [Krueger 1982b]
KM in Spinacia oleracea: 0.006 mM for reduced methyl viologen [Hirasawa 1987]; 0.025 mM for reduced ferredoxin [Hirasawa 1987]; 0.011 mM for sulfite (63K enzyme, reduced methyl viologen as electron donor) [Krueger 1982b]; 0.012 mM for sulfite (69K enzyme, reduced methyl viologen as electron donor) [Krueger 1982b]; 0.019 mM for reduced ferredoxin (69K enzyme) [Krueger 1982b]; 0.021 mM for sulfite (63K enzyme, ferredoxin als electeron donor) [Krueger 1982b]; 0.021 mM for reduced ferredoxin (63K enzyme) [Krueger 1982b]; 0.025 mM for sulfite (69K enzyme, ferredoxin as electron donor) [Krueger 1982b]
Specific activity in Spinacia oleracea: 44.6 µmol/min/mg (sulfide) [Aketagawa 1980]; 5.3 µmol/min/mg (with reduced ferredoxin as the electron donor) [Hirasawa 1987]; 8.9 µmol/min/mg (69K enzyme) [Krueger 1982b]; 10.3 µmol/min/mg (63K enzyme) [Krueger 1982b]; 5.09 µmol/min/mg (sulfite as substrate) [Tamura 1978]; 0.0242 µmol/min/mg [Asada 1971]
Localisation in Spinacia oleracea: thylakoid (grana in chloroplasts) [Tamura 1978]
Source tissue in Spinacia oleracea: leaf [Aketagawa 1980, Hirasawa 1987, Tamura 1978, Asada 1971]
Subunits in Spinacia oleracea: tetramer (4 * 136000, dimer of two dimers, in the presence of 200 mM NaCl, gel filtration, 4 * 71000, SDS-PAGE) [Aketagawa 1980]; dimer (2 * 69000, 69K form of the enzyme, probably partially processed to a 63000 Da species, 50 mM phosphate buffer pH 7.7, 20°C, SDS-PAGE) [Krueger 1982b]; dimer (2 * 63000, 63K form of the enzyme, 50 mM phosphate buffer pH 7.7, 20°C, SDS-PAGE) [Krueger 1982b]
Molecular weight in Spinacia oleracea: 13600 Da [Aketagawa 1980]; 27000 Da (gel filtration) [Aketagawa 1980]; 71000 Da (4 * 136000, dimer of two dimers, in the presence of 200 mM NaCl, gel filtration, 4 * 71000, SDS-PAGE) [Aketagawa 1980]; 136000 Da (4 * 136000, dimer of two dimers, in the presence of 200 mM NaCl, gel filtration, 4 * 71000, SDS-PAGE) [Aketagawa 1980]; 137000 Da (high ionic strength, gel filtration, at low ionic strength enzyme co-migrates with ferredoxin) [Hirasawa 1987]; 63000 Da (2 * 63000, 63K form of the enzyme, 50 mM phosphate buffer pH 7.7, 20°C, SDS-PAGE) [Krueger 1982b]; 69000 Da (2 * 69000, 69K form of the enzyme, probably partially processed to a 63000 Da species, 50 mM phosphate buffer pH 7.7, 20°C, SDS-PAGE) [Krueger 1982b]; 112000-119000 Da (63K enzyme, equilibrium sedimentation, gel filtration) [Krueger 1982b]; 134000 Da (69K enzyme, equilibrium sedimentation) [Krueger 1982b]
Temperature optimum in Spinacia oleracea: 22 °C (enzyme assay, reduced methyl viologen as electron donor) [Krueger 1982b]; 37 °C (enzyme assay) [Tamura 1978]
Thermal stability in Spinacia oleracea: 50 °C (no activity loss after heating for 5 h at this temperature, activity loss after incubation at 60°C for 30 min) [Asada 1971]
Stability in Spinacia oleracea: stable in 0.01 M phosphate buffer, pH 7.7 [Asada 1971]
Storage in Spinacia oleracea: -20°C, stable for 3 months [Asada 1971]
Purification in Spinacia oleracea: partially, crude leaves extract [Tamura 1978]

Protein in Cyanidioschyzon merolae: studied in [Sekine 2009]; CYME_CMJ117C (M1URK1), CYME_CMG021C (M1V771) (CYME_CMJ117C (M1URK1): isoform SiRA; CYME_CMG021C (M1V771): isoform SiRB) [Sekine 2017]
Natural substrates and products in Cyanidioschyzon merolae: hydrogen sulfide + oxidized ferredoxin + H2O -> sulfite + reduced ferredoxin + H+ [Sekine 2009]
Substrates and products in Cyanidioschyzon merolae: ammonium + oxidized ferredoxin + H2O -> nitrite + reduced ferredoxin + H+ [Sekine 2009]; enzyme additionally shows activity of nitrite reductase, EC 1.7.7.1 [Sekine 2017]; sulfite + reduced ferredoxin + H+ -> hydrogen sulfide + oxidized ferredoxin + H2O [Sekine 2017]
Cofactors in Cyanidioschyzon merolae: Ferredoxin [Sekine 2009]; iron-sulfur centre [Sekine 2009]; siroheme [Sekine 2009]
KM in Cyanidioschyzon merolae: 0.0087 mM for sulfite [Sekine 2009]; 0.221 mM for nitrite [Sekine 2009]; 0.0064 mM for sulfite (mutant G212S/L213T/Y214L/S217C/C220I/S221N, pH not specified in the publication, temperature not specified in the publication) [Sekine 2017]; 0.009 mM for sulfite (truncated protein, residues 76-679, pH not specified in the publication, temperature not specified in the publication) [Sekine 2017]; 0.028 mM for sulfite (truncated protein, residues 19-731, pH not specified in the publication, temperature not specified in the publication) [Sekine 2017]
kcat in Cyanidioschyzon merolae: 4.7 s-1 for sulfite [Sekine 2009]; 243 s-1 for nitrite [Sekine 2009]; 0.078 s-1 for sulfite (truncated protein, residues 76-679, pH not specified in the publication, temperature not specified in the publication) [Sekine 2017]; 0.133 s-1 for sulfite (mutant G212S/L213T/Y214L/S217C/C220I/S221N, pH not specified in the publication, temperature not specified in the publication) [Sekine 2017]; 1.93 s-1 for sulfite (truncated protein, residues 19-731, pH not specified in the publication, temperature not specified in the publication) [Sekine 2017]
Expression in Cyanidioschyzon merolae: enzyme is constitutively expressed [Sekine 2017]
Localisation in Cyanidioschyzon merolae: chloroplast [Sekine 2009]; plastid [Sekine 2009]
Source tissue in Cyanidioschyzon merolae: leaf [Sekine 2009]; root [Sekine 2009]
Variants in Cyanidioschyzon merolae: G212S/L213T/Y214L/S217C/C220I/S221N (mutations mimic partially isoform SiRA) [Sekine 2017]; S217C (mutation mimics the corresponding residue in isoform SiRA, recovers sulfite reduction activity) [Sekine 2017]
pH optimum in Cyanidioschyzon merolae: 7.5 (activity assay) [Sekine 2009]
Temperature optimum in Cyanidioschyzon merolae: 25 °C (activity assay) [Sekine 2009]
Cloning in Cyanidioschyzon merolae: into the vector pTrc99A for expression in Escherichia coli cells [Sekine 2009]; expression in Escherichia coli [Sekine 2017]
Purification in Cyanidioschyzon merolae: cell extract is treated with DEAE-cellulose in a batchwise manner, the unbound fraction is fractionated by ammonium sulfate precipitation, anion-exchange and hydrophobic column chromatography are applied [Sekine 2009]
Names used in Cyanidioschyzon merolae: CMG021C [Sekine 2009]; CmSiRB [Sekine 2009]; ferredoxin-dependent sulfite reductase [Sekine 2009]; SIR [Sekine 2009]; sulfite reductase B [Sekine 2009]; CYME_CMG021C [Sekine 2017]; CYME_CMJ117C [Sekine 2017]; SiRA [Sekine 2017]; SirB [Sekine 2017]

Protein in Brassica rapa: fresh roots [Takahashi 1996c]; cv. Hakutaka [Takahashi 1997]
Natural substrates and products in Brassica rapa: sulfite + reduced ferredoxin -> hydrogen sulfide + oxidized ferredoxin + H2O [Takahashi 1996c, Takahashi 1997]
Substrates and products in Brassica rapa: hydrogen sulfide + oxidized ferredoxin + H2O <=> sulfite + reduced ferredoxin + H+ [Takahashi 1996c, Takahashi 1997]; sulfite + reduced ferredoxin + H+ <=> hydrogen sulfide + oxidized ferredoxin + H2O [Takahashi 1997]
Cofactors in Brassica rapa: siroheme [Takahashi 1996c, Takahashi 1997]
Inhibitors (-) in Brassica rapa: cyanide [Takahashi 1996c]; cyanide (1 mM, added to the reduced enzyme) [Takahashi 1997]
KM in Brassica rapa: 0.076 mM for reduced ferredoxin [Takahashi 1996c]; 0.077 mM for sulfite [Takahashi 1996c]; 0.0028 mM for oxidized ferredoxin (root enzyme) [Takahashi 1997]; 0.013 mM for reduced ferredoxin (leaf enzyme) [Takahashi 1997]; 0.2 mM for sulfite (root enzyme) [Takahashi 1997]; 0.22 mM for sulfite (leaf enzyme) [Takahashi 1997]
kcat in Brassica rapa: 2.4 s-1 for sulfite (root enzyme) [Takahashi 1997]; 3.6 s-1 for reduced ferredoxin (leaf enzyme) [Takahashi 1997]; 6 s-1 for reduced ferredoxin (root enzyme) [Takahashi 1997]; 9.1 s-1 for sulfite (leaf enzyme) [Takahashi 1997]
Specific activity in Brassica rapa: 103 µmol/min/mg [Takahashi 1996c]; 156 µmol/min/mg [Takahashi 1997]
Source tissue in Brassica rapa: root [Takahashi 1996c, Takahashi 1997]; leaf [Takahashi 1997]
Subunits in Brassica rapa: monomer (1 * 65000, SDS-PAGE) [Takahashi 1996c]; monomer (1 * 64000, SDS-PAGE) [Takahashi 1997]
Molecular weight in Brassica rapa: 65000 Da (1 * 65000, SDS-PAGE) [Takahashi 1996c]; 68000 Da (in presence of 200 mM NaCl, gel filtration) [Takahashi 1996c]; 64000 Da (1 * 64000, SDS-PAGE) [Takahashi 1997]; 66000 Da (in presence of 200 mM NaCl, gel filtration) [Takahashi 1997]
pH optimum in Brassica rapa: 7.7 (potassium phosphate buffer) [Takahashi 1996c]; 7.8 (potassium phosphate buffer) [Takahashi 1997]
Temperature optimum in Brassica rapa: 30 °C (enzyme assay) [Takahashi 1996c]
Thermal stability in Brassica rapa: 60 °C (91% remaining activity of leaf enzyme after heating for 5 min, root enzyme lower heat stability) [Takahashi 1997]

Protein in Arabidopsis thaliana: ecotype Columbia-0 [Brychkova 2012]; ecotype Col-0 [Yarmolinsky 2013]
Natural substrates and products in Arabidopsis thaliana: sulfite + reduced ferredoxin -> hydrogen sulfide + oxidized ferredoxin + H2O [Brychkova 2012]; sulfite + reduced ferredoxin + H+ -> hydrogen sulfide + oxidized ferredoxin + H2O [Brychkova 2012, Yarmolinsky 2013]
Substrates and products in Arabidopsis thaliana: no activity with NADPH as single electron donor [Brychkova 2012]; sulfite + reduced methyl viologen + H+ -> hydrogen sulfide + oxidized methyl viologen + H2O [Brychkova 2012]
Cofactors in Arabidopsis thaliana: Fe-S center [Yarmolinsky 2013]; siroheme [Yarmolinsky 2013]
Metals and ions in Arabidopsis thaliana: tungstate (1 mM tungstate improves enzyme activity in Arabidopsis leaf by 29%) [Brychkova 2012]
Activators (+) in Arabidopsis thaliana: NADPH (NADPH as an additional electron donor to methyl viologen enhances enzyme activity by 1.6fold) [Brychkova 2012]; NADPH (the addition of NADPH to the reaction medium increases enzyme activity by 1.6fold) [Brychkova 2012]; tungstic acid (stimulates activity) [Brychkova 2012]
Function in Arabidopsis thaliana: metabolism (in addition to participating in the sulfate assimilation reductive pathway, the enzyme also plays a role in protecting leaves against the toxicity of sulfite accumulation) [Yarmolinsky 2013]
Source tissue in Arabidopsis thaliana: leaf [Brychkova 2012, Yarmolinsky 2013]; flower [Yarmolinsky 2013]; fruit [Yarmolinsky 2013]; root [Yarmolinsky 2013]; stem [Yarmolinsky 2013]
Thermal stability in Arabidopsis thaliana: 60 °C (the enzyme exhibits thermostability up to 60°C, with activity decreasing after heating to higher temperatures) [Brychkova 2012]
Names used in Arabidopsis thaliana: Fd-SiR [Brychkova 2012]; SIR [Brychkova 2012, Yarmolinsky 2013]

Protein in Solanum lycopersicum: studied in [Brychkova 2012]; sir (H6WYS2) [Yarmolinsky 2013]
Natural substrates and products in Solanum lycopersicum: sulfite + reduced ferredoxin -> hydrogen sulfide + oxidized ferredoxin + H2O [Brychkova 2012]; sulfite + reduced ferredoxin + H+ -> hydrogen sulfide + oxidized ferredoxin + H2O [Brychkova 2012, Yarmolinsky 2013]
Substrates and products in Solanum lycopersicum: no activity with NADPH as single electron donor [Brychkova 2012]; sulfite + reduced methyl viologen + H+ -> hydrogen sulfide + oxidized methyl viologen + H2O [Brychkova 2012]
Cofactors in Solanum lycopersicum: Fe-S center [Yarmolinsky 2013]; siroheme [Yarmolinsky 2013]
Metals and ions in Solanum lycopersicum: tungstate (1 mM tungstate improves enzyme activity in Arabidopsis leaf by 12%) [Brychkova 2012]
Activators (+) in Solanum lycopersicum: NADPH (NADPH as an additional electron donor to methyl viologen enhances enzyme activity by 2.8fold) [Brychkova 2012]; NADPH (the addition of NADPH to the reaction medium increases enzyme activity by 2.8fold) [Brychkova 2012]; tungstic acid (stimulates activity) [Brychkova 2012]
Function in Solanum lycopersicum: metabolism (in addition to participating in the sulfate assimilation reductive pathway, the enzyme also plays a role in protecting leaves against the toxicity of sulfite accumulation) [Yarmolinsky 2013]
Source tissue in Solanum lycopersicum: leaf [Brychkova 2012, Yarmolinsky 2013]; flower [Yarmolinsky 2013]; fruit [Yarmolinsky 2013]; root [Yarmolinsky 2013]; stem [Yarmolinsky 2013]
Thermal stability in Solanum lycopersicum: 60 °C (the enzyme exhibits thermostability up to 60°C, with activity decreasing after heating to higher temperatures) [Brychkova 2012]
Names used in Solanum lycopersicum: Fd-SiR [Brychkova 2012]; SIR [Brychkova 2012, Yarmolinsky 2013]

Protein in Synechococcus elongatus: sir (P30008) (i.e. Anacystis nidulans R2) [Walters 2018]
Natural substrates and products in Synechococcus elongatus: hydrogen sulfide + 6 oxidized ferredoxin [iron-sulfur] cluster + 3 H2O -> sulfite + 6 reduced ferredoxin [iron-sulfur] cluster + 6 H+ [Walters 2018]
Substrates and products in Synechococcus elongatus: hydrogen sulfide + 6 oxidized ferredoxin I [iron-sulfur] cluster + 3 H2O -> sulfite + 6 reduced ferredoxin I [iron-sulfur] cluster + 6 H+ [Walters 2018]; hydrogen sulfide + 6 oxidized methyl viologen [iron-sulfur] cluster + 3 H2O -> sulfite + 6 reduced methyl viologen [iron-sulfur] cluster + 6 H+ [Walters 2018]
Cofactors in Synechococcus elongatus: Fe-S center (the enzyme contains a [4Fe-4S]2+/1+ cluster and a siroheme active site) [Walters 2018]; methyl viologen (artificial cofactor) [Walters 2018]
Metals and ions in Synechococcus elongatus: Fe2+ (in Fe-S centers, determination of non-heme iron content of FdSiR) [Walters 2018]
Function in Synechococcus elongatus: evolution (the common feature of both assimilatory and dissimilatory sulfite reductases is that they share a highly conserved domain C-X5-C-n-C-X3-C for binding the siroheme and the [4Fe-4S] cluster. In addition to these two class of sulfite reductases there exists a third class of assimilatory sulfite reductase found in a number of strictly anaerobic bacteria, cf. EC 1.8.1.2 and EC 1.8.99.5) [Walters 2018]; malfunction (wild-type FdSiR and mutant FdSiRC491G in the presence of the artificial electron donor methyl viologen are both able to reduce sulfite to H2S, but the detected lower rate of H2S evolution for mutant FdSiRC491G is likely related to its lower cofactor content) [Walters 2018]; the enzyme contains a [4Fe-4S]2+/1+ cluster and a siroheme active site [Walters 2018]; physiological function (ferredoxin sulfite reductase (FdSiR) catalyzes the six-electron reduction of sulfite to hydrogen sulfite and nitrite to ammonia) [Walters 2018]
Variants in Synechococcus elongatus: C491G (site-directed mutagenesis, the mutant shows a lower rate of H2S evolution compared to wild-type likely related to its lower cofactor content. The mutagenesis of this Cys residue to a Gly opens an exchangeable coordination site to a corner iron atom that can be chemically rescued by an external thiolate ligand. This ligand can be subsequently displaced by mass action using a dithiol molecular wire to tether two redox active proteins. Application of this technique to tethering Photosystem I to ferredoxin sulfite reductase (FdSiR). UV/Vis absorbance spectra of both FdSiRWT and the FdSiRC491G variant display characteristic peaks at 278, 392 (Soret), 585 (alpha) and 714 nm (charge transfer band), and 278, 394 (Soret), 587 (alpha) and 714 nm (charge transfer band) respectively. Both enzymes in their as-isolated forms display an EPR spectrum characteristic of an S=5/2 high spin heme. When reduced, both enzymes exhibit the signal of a low spin S=1/2 [4Fe-4S]1+ cluster. The FdSiRWT and FdSiRC491G variant both show activity using reduced methyl viologen and Synechococcus elongatus PCC 7942 ferredoxin 1 (Fd1) as electron donors. Based on these results, the FdSIRC491G variant should be a suitable candidate for wiring to Photosystem I) [Walters 2018]
Subunits in Synechococcus elongatus: monomer (1 * 70000, about, recombinant enzyme, SDS-PAGE) [Walters 2018]
Molecular weight in Synechococcus elongatus: 70000 Da (about, recombinant enzyme, gel fitration) [Walters 2018]
pH optimum in Synechococcus elongatus: 7 (assay at) [Walters 2018]
Temperature optimum in Synechococcus elongatus: 22 °C (assay at room temperature) [Walters 2018]
Cloning in Synechococcus elongatus: gene sir, expression from genomic DNA, wild-type FdSiR (FdSiRWT) and a mutant C491G (FdSiRC491G) are cloned from Synechococcus elongatus PCC 7942 and coexpressed with the cysG gene encoding siroheme synthase from Salmonella typhimurium using the pCDFDuet plasmid in Escherichia coli strain BL21(DE3) as His-tagged proteins. Recombinant expression of Synechococcus elongatus PCC 7942 ferredoxin 1 (Fd1) [Walters 2018]
Purification in Synechococcus elongatus: recombinant His-tagged wild-type and mutant enzymes, as well as enzyme CysG, by alternating ultrafiltration and nickel affinity chromatography, followed by anion exchange chromatography, ultrafiltration, and gel filtration [Walters 2018]
Names used in Synechococcus elongatus: FdSiR [Walters 2018]; ferredoxin sulfite reductase [Walters 2018]; SIR [Walters 2018]

References:
[Aketagawa 1980] Aketagawa, J.; Tamura, G. Ferredoxin-sulfite reductase from spinach (1980), Agric. Biol. Chem., 44, 2371-2378.
[Hirasawa 1987] Hirasawa, M.; Boyer, J.M.; Gray, K.A.; Davis, D.J.; Knaff, D.B. The interaction of ferredoxin-linked sulfite reductase with ferredoxin (1987), FEBS Lett., 221, 343-348.
[Krueger 1982a] Krueger, R.J.; Siegel, L.M. Evidence for siroheme-Fe4S4 interaction in spinach ferredoxin-sulfite reductase (1982), Biochemistry, 21, 2905-2909.
[Krueger 1982b] Krueger, R.J.; Siegel, L.M. Spinach siroheme enzymes: Isolation and characterization of ferredoxin-sulfite reductase and comparison of properties with ferredoxin-nitrite reductase (1982), Biochemistry, 21, 2892-2904.
[Tamura 1978] Tamura, G.; Hosoi, T.; Aketagawa, J. Ferredoxin-dependent sulfite reductase fron spinach leaves (1978), Agric. Biol. Chem., 42, 2165-2167.
[Asada 1971] Asada, K.; Tamura, G.; Bandurski, R.S. Methyl viologen- and ferredoxin-linked sulfite reductase (spinach) (1971), Methods Enzymol., 17B, 528-539.
[Takahashi 1996c] Takahashi, S.; Sakata, T.; Tamura, G. Ferredoxin-linked sulfite reductase from turnip roots (1996), Biosci. Biotechnol. Biochem., 60, 142-144.
[Takahashi 1997] Takahashi, S.; Yip, W.C.; Tamura, G. Purification and characterization of ferredoxin-sulfite reductase from turnip (Brassica rapa) leaves and comparison of properties with ferredoxin-sulfite reductase from turnip roots (1997), Biosci. Biotechnol. Biochem., 61, 1486-1490.
[Akashi 1999] Akashi, T.; Matsumura, T.; Ideguchi, T.; Iwakiri, K.I.; Kawakatsu, T.; Taniguchi, I.; Hase, T. Comparison of the electrostatic binding sites on the surface of ferredoxin for two ferredoxin-dependent enzymes, ferredoxin-NADP+ reductase and sulfite reductase (1999), J. Biol. Chem., 274, 29399-29405.
[Yonekura-Sakakibara 2000] Yonekura-Sakakibara, K.; Onda, Y.; Ashikari, T.; Tanaka, Y.; Kusumi, T.; Hase, T. Analysis of reductant supply systems for ferredoxin-dependent sulfite reductase in photosynthetic and nonphotosynthetic organs of maize (2000), Plant Physiol., 122, 887-894.
[Saitoh 2006] Saitoh, T.; Ikegami, T.; Nakayama, M.; Teshima, K.; Akutsu, H.; Hase, T. NMR study of the electron transfer complex of plant ferredoxin and sulfite reductase: mapping the interaction sites of ferredoxin (2006), J. Biol. Chem., 281, 10482-10488.
[Hirasawa 2005] Hirasawa, M.; Nakayama, M.; Kim, S.K.; Hase, T.; Knaff, D.B. Chemical modification studies of tryptophan, arginine and lysine residues in maize chloroplast ferredoxin:sulfite oxidoreductase (2005), Photosynth. Res., 86, 325-336.
[Sekine 2007] Sekine, K.; Fujiwara, M.; Nakayama, M.; Takao, T.; Hase, T.; Sato, N. DNA binding and partial nucleoid localization of the chloroplast stromal enzyme ferredoxin:sulfite reductase (2007), FEBS J., 274, 2054-2069.
[Sekine 2009] Sekine, K.; Sakakibara, Y.; Hase, T.; Sato, N. A novel variant of ferredoxin-dependent sulfite reductase having preferred substrate specificity for nitrite in the unicellular red alga Cyanidioschyzon merolae (2009), Biochem. J., 423, 91-98.
[Brychkova 2012] Brychkova, G.; Yarmolinsky, D.; Ventura, Y.; Sagi, M. A novel in-gel assay and an improved kinetic assay for determining in vitro sulfite reductase activity in plants (2012), Plant Cell Physiol., 53, 1507-1516.
[Yarmolinsky 2013] Yarmolinsky, D.; Brychkova, G.; Fluhr, R.; Sagi, M. Sulfite reductase protects plants against sulfite toxicity (2013), Plant Physiol., 161, 725-743.
[Kim 2016a] Kim, J.Y.; Kinoshita, M.; Kume, S.; Gt, H.; Sugiki, T.; Ladbury, J.E.; Kojima, C.; Ikegami, T.; Kurisu, G.; Goto, Y.; Hase, T.; Lee, Y.H. Non-covalent forces tune the electron transfer complex between ferredoxin and sulfite reductase to optimize enzymatic activity (2016), Biochem. J., 473, 3837-3854 .
[Kim 2016b] Kim, J.Y.; Nakayama, M.; Toyota, H.; Kurisu, G.; Hase, T. Structural and mutational studies of an electron transfer complex of maize sulfite reductase and ferredoxin (2016), J. Biochem., 160, 101-109 .
[Sekine 2017] Sekine, K.; Moriyama, T.; Kim, J.; Hase, T.; Sato, N. Characterization of two ferredoxin-dependent sulfite reductases having different substrate specificity in the red alga Cyanidioschyzon merolae (2017), J. Biochem., 162, 37-43 .
[Walters 2018] Walters, K.A.; Golbeck, J.H. Expression, purification and characterization of an active C491G variant of ferredoxin sulfite reductase from Synechococcus elongatus PCC 7942 (2018), Biochim. Biophys. Acta, 1859, 1096-1107 .